Activities of 3Beta-HSD and Aromatase in Slices of Developing and Adult Zebra Finch Brain
Activities of 3β-HSD and Aromatase in Slices of Developing and Adult Zebra Finch Brain. Helen Tam, et al. Gen Comp Endocrinol. ;150(1):26-33. PMC2724308, F1

Simplified diagram of steroidogenic pathway. Steroids in bold. Steroids: DHEA, dehyrdoepiandrosterone; AE, androstenedione; 5αA, 5α-androstanedione; 5βA, 5β-androstanedione; E1, estrone; E2, estradiol; 5βDHT, 5β-dihydrotestosterone; 5αDHT, 5α-dihydrotestosterone. Enzymes: CYP11A1, cytochrome P450 side chain cleavage; CYP17, cytochrome P450 17α-hydrolyase/C17-20 lyase; 3βHSD, 3β-hydroxysteroid dehydrogenase/isomerase; 17βHSD, 17β-hydroxysteroid dehydrogenase. Cholesterol transporter: StAR, Steroid Acute Regulatory protein.

Text mining of the figure suggests these Homo sapiens genes: CYP11A1, CYP19A1, CYP17A1
